Pathway figure: Segment of vitamin B12 metabolic pathway, from cob(II)yrinic acid a,c‐diamide to adenosylcobalamin, including the last eight enzymes shared between the aerobic and anaerobic pathways
Paper: Lettuce fortification through vitamin B12
‐producing bacteria – proof of concept study. Sara Pipponzi, et al. J Sci Food Agric. 2025 Jan 20;105(6). PMC11949862, F1

Caption: Segment of vitamin B12 metabolic pathway, from cob(II)yrinic acid a,c‐diamide to adenosylcobalamin, including the last eight enzymes shared between the aerobic and anaerobic pathways. The number of carrier strains (according to RAST analysis) is indicated for each gene
